Organism: Bacillus cytotoxicus (strain DSM 22905 / CIP 110041 / 391-98 / NVH 391-98)

Member: Phosphoenolpyruvate carboxykinase (ATP), gene pckA (Bcer98_3438), UniProt A7GU41, EC 4.1.1.49
  oxaloacetate + ATP = phosphoenolpyruvate + ADP + CO2 [RHEA:18617]
  Cofactors: Mn(2+)
  Location: Cytoplasm
  Evidence for the pathway: by sequence model
Member: Glucose-6-phosphate isomerase, gene pgi (Bcer98_3509), UniProt A7GUA6, EC 5.3.1.9
  alpha-D-glucose 6-phosphate = beta-D-fructose 6-phosphate [RHEA:11816]
  Location: Cytoplasm
  Evidence for the pathway: by sequence model
Member: Triosephosphate isomerase, gene tpiA (Bcer98_3680), UniProt A7GUR9, EC 5.3.1.1
  D-glyceraldehyde 3-phosphate = dihydroxyacetone phosphate [RHEA:18585]
  Location: Cytoplasm
  Function: Involved in the gluconeogenesis. Catalyzes stereospecifically the conversion of dihydroxyacetone phosphate (DHAP) to D-glyceraldehyde-3-phosphate (G3P).
  Evidence for the pathway: by sequence model

Pathway: gluconeogenesis (carbohydrate biosynthesis) in Bacillus cytotoxicus (strain DSM 22905 / CIP 110041 / 391-98 / NVH 391-98).
